MNXR143042: Two linked disacharide pentapeptide murein units (uncrosslinked, middle of chain) exchange

Reaction: Two linked disacharide pentapeptide murein units (uncrosslinked, middle of chain) (MNXM741014) [side 1] = Two linked disacharide pentapeptide murein units (uncrosslinked, middle of chain) (MNXM741014) [side 2]
Mass and charge balanced. Transport between compartments.
Compounds:
- Two linked disacharide pentapeptide murein units (uncrosslinked, middle of chain) (MNXM741014; biggM:murein5p5p), C80H124N16O42, charge -4, SMILES CC(=O)NC1=COC(CO)C(OC2OC(CO)C(OC3OC(CO)C(OC4OC(CO)C(O)C(O)C4NC(C)=O)C(OC(C)C(=O)NC(C)C(=O)NC(CCC(=O)[O-])C(=O)NC(CCCC([NH3+])C(=O)[O-])C(=O)NC(C)C(=O)NC(C)C(=O)[O-])C3NC(C)=O)C(O)C2NC(C)=O)C1OC(C)C(=O)NC(C)C(=O)NC(CCC(=O)[O-])C(=O)NC(CCCC([NH3+])C(=O)[O-])C(=O)NC(C)C(=O)NC(C)C(=O)[O-]

The same reaction in each source database:
- BiGG EX_murein5p5p_e (Two linked disacharide pentapeptide murein units (uncrosslinked, middle of chain) exchange): Two linked disacharide pentapeptide murein units (uncrosslinked, middle of chain) [model boundary] = Two linked disacharide pentapeptide murein units (uncrosslinked, middle of chain) [extracellular]
